C4BP (C4b binding protein)
Signalling relations curated in SPIKE. Organism: Homo sapiens.
The main form of C4BP in human blood is composed of 7 identical alpha-chains and one unique beta-chain, which in turn binds anticoagulant, vitamin K-dependent protein S.The gene coding for C4BP ?-chain is C4BPA and for the ?-chain - C4BPB.

Complex with members: C4BPB, C4BPA
Downstream: C4BP inhibits (-) complement C4 components [Blom 2003, PMID 12893820]